# C1y-C2y:*-*:C1y+C2y+N1x-C1y+C2y+N1x; N2x-N1x:*-*:C2y+C8y-C2y+C8y
KEGG reaction class RC03477 (atom-type changes at the reaction centre, the different atoms and the matched atoms)

Substrate-product pairs:
* (1R,10aS)-1,4,10,10a-Tetrahydrophenazine-1-carboxylate / (1R)-1,4,5,10-Tetrahydrophenazine-1-carboxylate

Reactions:
* (1R,10aS)-1,4,10,10a-Tetrahydrophenazine-1-carboxylate <=> (1R)-1,4,5,10-Tetrahydrophenazine-1-carboxylate (R11571)

Pathways:
* Phenazine biosynthesis (rn00405)
* Biosynthesis of secondary metabolites (rn01110)
